Pcdhb3
Organism: Mus musculus

Receptors in cell-cell communication lists:
1. Pcdhb3: listed by CellChatDB v2, ConnectomeDB2025; PCDH signalling; cell-cell contact; PMID 35253643, 32694982, 25171406
2. Ntrk1 (High affinity nerve growth factor receptor): listed by NicheNet v1; predicted